Increased the delayed and early afterdepolarizations leads to Occurrence, cardiac arrhythmia
Key event relationship 3418, AOP-Wiki
Upstream event: Increased the delayed and early afterdepolarizations
Downstream event: Occurrence, cardiac arrhythmia

Part of:
- β-adrenergic receptor agonists leading to arrhythmias. (AOP 554)